Defective SLC4A4 causes renal tubular acidosis, proximal, with ocular abnormalities and mental retardation (pRTA-OA)

Organism: Homo sapiens
Source: Reactome R-HSA-5619054

Members 4, 5, 7 and 9 of the SLC4A family couple the transport of bicarbonate (HCO3-) with sodium ions (Na+). SLC4A4 (aka NBCe1) is an electrogenic Na+/HCO3- cotransporter with a stoichiometry of 1:3. SLC4A4 is expressed in the kidney and pancreas, with lesser expression in many other tissues. Mutations in SLC4A4 can cause permanent isolated proximal renal tubular acidosis with ocular abnormalities and mental retardation (pRTA-OA), a rare autosomal recessive syndrome characterised by short stature, proximal renal tubular acidosis, mental retardation, bilateral glaucoma, cataracts and bandkeratopathy. pRTA results from the failure of the proximal tubular cells to reabsorb filtered HCO3- from urine, leading to urinary HCO3- wasting and subsequent acidemia. HCO3- also needs to move out of cells in the eye, thus failure to do so can affect ocular pressure homeostasis (Horita et al. 2005, Kurtz & Zhu 2013, Kurtz & Zhu 2013b, Seki et al. 2013).
Evidence (PubMed): 15930088, 24391589, 23917030, 24101904

Part of: SLC transporter disorders

Steps:

Reaction 1: Defective SLC4A4 does not cotransport Na+ with 3HCO3-
Failed reaction: it does not take place, and no products form. Normal inputs: 3 HCO3- + Na+
Location: cytosol
Defective catalyst: SLC4A4 mutants [plasma membrane], lacking its normal sodium:bicarbonate symporter activity
Members 4, 5, 7 and 9 of the SLC4A family couple the transport of bicarbonate (HCO3-) with sodium ions (Na+). SLC4A4 (aka NBCe1) is an electrogenic Na+/HCO3- cotransporter with a stoichiometry of 1:3. SLC4A4 is expressed in the kidney and pancreas, with lesser expression in many other tissues. Mutations in SLC4A4 can cause permanent isolated proximal renal tubular acidosis with ocular abnormalities and mental retardation (pRTA-OA), a rare autosomal recessive syndrome characterised by short stature, proximal renal tubular acidosis, mental retardation, bilateral glaucoma, cataracts and bandkeratopathy. pRTA results from the failure of the proximal tubular cells to reabsorb filtered HCO3- from urine, leading to urinary HCO3- wasting and subsequent acidemia. HCO3- also needs to move out of cells in the eye, thus failure to do so can affect ocular pressure homeostasis. Mutations causing pRTA-OA include Q29*, R298S, S427L, T485S, R510H, W516*, A799V and a 65bp-del (Igarashi et al. 1999, Dinour et al. 2004, Horita et al. 2005, Lo et al. 2011, Suzuki et al. 2010).
Where:
  HCO3- = hydrogencarbonate
  SLC4A4 mutants = any of SLC4A4 S982Nfs*4, SLC4A4 A799V, SLC4A4 L522P, SLC4A4 Q29*, SLC4A4 R298S, SLC4A4 R510H, SLC4A4 S427L, SLC4A4 T485S, SLC4A4 W516*
  SLC4A4 S982Nfs*4: with Replacement of residues 982 to 984
Evidence (PubMed): 10545938, 15471865, 15930088, 20798035, 21228764

Participating genes (1): SLC4A4